MNXR95987: R group artificial flux

Reaction: 4 (5Z,8Z,11Z,14Z,17Z)-eicosapentaenoyl-CoA (MNXM1105681) [side 1] + 12 FADH2 (MNXM1105762) [side 2] + 8 NADPH (MNXM738702) [side 2] = 12 FAD (MNXM1364149) [side 2] + 5 R group 2 Coenzyme A homo sapiens (MNXM2278) [side 1] + 8 NADP(+) (MNXM5) [side 2]
Not balanced or not checked. Transport between compartments.
Compounds:
- (5Z,8Z,11Z,14Z,17Z)-eicosapentaenoyl-CoA (MNXM1105681; chebi:73862), C41H60N7O17P3S, charge -4, SMILES CC/C=C\C/C=C\C/C=C\C/C=C\C/C=C\CCCC(=O)SCCNC(=O)CCNC(=O)[C@H](O)C(C)(C)COP(=O)([O-])OP(=O)([O-])OC[C@H]1O[C@@H](N2C=NC3=C2N=CN=C3N)[C@H](O)[C@@H]1OP(=O)([O-])[O-]
- FADH2 (MNXM1105762; chebi:58307), C27H33N9O15P2, charge -2, SMILES CC1=CC2=C(C=C1C)N(C[C@H](O)[C@H](O)[C@H](O)COP(=O)([O-])OP(=O)([O-])OC[C@H]1O[C@@H](N3C=NC4=C3N=CN=C4N)[C@H](O)[C@@H]1O)C1=C(N2)C(=O)NC(=O)N1
- NADPH (MNXM738702; chebi:57783), C21H26N7O17P3, charge -4, SMILES NC(=O)C1=CN([C@@H]2O[C@H](COP(=O)([O-])OP(=O)([O-])OC[C@H]3O[C@@H](N4C=NC5=C4N=CN=C5N)[C@H](OP(=O)([O-])[O-])[C@@H]3O)[C@@H](O)[C@H]2O)C=CC1
- FAD (MNXM1364149; chebi:57692), C27H33N9O15P2, charge 0, SMILES CC1=CC2=C(C=C1C)N(C[C@H](O)[C@H](O)[C@H](O)COP(=O)(O)OP(=O)(O)OC[C@H]1O[C@@H](N3C=NC4=C3N=CN=C4N)[C@H](O)[C@@H]1O)C1=NC(=O)NC(=O)C1=N2
- R group 2 Coenzyme A homo sapiens (MNXM2278; biggM:R2coa_hs), C22H31N7O17P3S*, charge -4, SMILES [*]C(=O)SCCNC(=O)CCNC(=O)[C@H](O)C(C)(C)COP(=O)([O-])OP(=O)([O-])OC[C@H]1O[C@@H](N2C=NC3=C2N=CN=C3N)[C@H](O)[C@@H]1OP(=O)([O-])[O-]
- NADP(+) (MNXM5; chebi:58349), C21H25N7O17P3, charge -3, SMILES NC(=O)C1=CC=C[N+]([C@@H]2O[C@H](COP(=O)([O-])OP(=O)([O-])OC[C@H]3O[C@@H](N4C=NC5=C4N=CN=C5N)[C@H](OP(=O)([O-])[O-])[C@@H]3O)[C@@H](O)[C@H]2O)=C1

The same reaction in each source database:
- BiGG ARTFR208 (R group artificial flux): 3 Flavin adenine dinucleotide oxidized [mitochondrion] + 2 Nicotinamide adenine dinucleotide phosphate [mitochondrion] + 1.25 R group 2 Coenzyme A homo sapiens [cytosol] = 3 Flavin adenine dinucleotide reduced [mitochondrion] + 2 H+ [mitochondrion] + 2 Nicotinamide adenine dinucleotide phosphate - reduced [mitochondrion] + Timnodonyl coenzyme A [cytosol]
